Pgd (MGI:MGI:97553)
GO-CAM causal activity model. Organism: Mus musculus.

Annotated activities:
- Pgd acts causally upstream of or within pentose biosynthetic process [direct assay: PMID 8491670]
- Pgd has phosphogluconate dehydrogenase (decarboxylating) activity [direct assay: PMID 7323947]
- Pgd has phosphogluconate dehydrogenase (decarboxylating) activity; occurs in blood [direct assay: PMID 15155459]
Other statements:
- phosphogluconate dehydrogenase (decarboxylating) activity